Reaction: PMF [side 1] + 2-amino-2-deoxy-D-gluconate [side 1] = PMF [side 2] + 2-amino-2-deoxy-D-gluconate [side 2]
Mass and charge balanced. Transport between compartments.
Compounds:
- PMF (MNXM01; mnx:PMF), H, charge 1, SMILES [H+]
- 2-amino-2-deoxy-D-gluconate (MNXM2469; chebi:58269), C6H13NO6, charge 0, SMILES [NH3+][C@@H](C(=O)[O-])[C@@H](O)[C@H](O)[C@H](O)CO

The same reaction in each source database:
- ModelSEED: H+ [outside] + Glucosaminate [outside] = H+ [inside] + Glucosaminate [inside]

Names: D-Glucosaminic Acid transport in via proton symport

Source identifiers: ModelSEED rxn05696
MetaNetX MNXR134986
